# Platelet-activating factor acetylhydrolase IB subunit beta (gene PAFAH1B2, UniProt P68402, HMDBP00530, locus 11q23); also called PAF acetylhydrolase 30 kDa subunit, PAF-AH 30 kDa subunit, PAF-AH subunit beta, PAFAH subunit beta

Organism: Homo sapiens
Type: enzyme
EC: 3.1.1.47
Location: Cytoplasm
General function: Involved in hydrolase activity
Specific function: Inactivates PAF by removing the acetyl group at the sn-2 position. This is a catalytic subunit.
Domains: Lipase_GDSL (PF00657)

## Reactions
1-alkyl-2-acetyl-sn-glycero-3-phosphocholine + Water = 1-alkyl-sn-glycero-3-phosphocholine + Acetic acid (experimental data)
2-Acetyl-1-alkyl-sn-glycero-3-phosphocholine + Water = 1-Organyl-2-lyso-sn-glycero-3-phosphocholine + Acetic acid (experimental data; R04452)

## Associated metabolites
Acetic acid; Water; PC(18:1(9Z)e/2:0); LysoPC(O-18:0/0:0); LysoPC(0:0/18:0); LysoPC(10:0/0:0); LysoPC(14:0/0:0); LysoPC(14:1(9Z)/0:0); LysoPC(15:0/0:0); LysoPC(16:0/0:0); LysoPC(16:1(9Z)/0:0); LysoPC(17:0/0:0); LysoPC(18:0/0:0); LysoPC(18:1(11Z)/0:0); LysoPC(18:1(9Z)/0:0); LysoPC(18:2(9Z,12Z)/0:0); LysoPC(18:3(6Z,9Z,12Z)/0:0); LysoPC(18:3(9Z,12Z,15Z)/0:0); LysoPC(18:4(6Z,9Z,12Z,15Z)/0:0); LysoPC(20:0/0:0); LysoPC(20:1(11Z)/0:0); LysoPC(20:2(11Z,14Z)/0:0); LysoPC(20:3(5Z,8Z,11Z)/0:0); LysoPC(20:3(8Z,11Z,14Z)/0:0); LysoPC(20:4(5Z,8Z,11Z,14Z)/0:0); LysoPC(20:4(8Z,11Z,14Z,17Z)/0:0); LysoPC(20:5(5Z,8Z,11Z,14Z,17Z)/0:0); LysoPC(22:0/0:0); LysoPC(22:1(13Z)/0:0); LysoPC(22:2(13Z,16Z)/0:0); LysoPC(22:4(7Z,10Z,13Z,16Z)/0:0); LysoPC(22:5(4Z,7Z,10Z,13Z,16Z)/0:0); LysoPC(22:5(7Z,10Z,13Z,16Z,19Z)/0:0); LysoPC(22:6(4Z,7Z,10Z,13Z,16Z,19Z)/0:0); LysoPC(24:0/0:0); LysoPC(24:1(15Z)/0:0); LysoPC(P-16:0/0:0); LysoPC(P-18:1(9Z)/0:0); 1-O-Hexadecyl-sn-glycero-3-phosphocholine

## Pathways
Ether lipid metabolism (map00565)

## Gene Ontology
Biological process: lipid metabolic process; spermatogenesis; brain development; lipid catabolic process; positive regulation of macroautophagy
Cellular component: plasma membrane; cytoplasm; cytosol; nucleolus
Function: hydrolase activity, acting on ester bonds; catalytic activity; hydrolase activity
Molecular function: 1-alkyl-2-acetylglycerophosphocholine esterase activity
Process: primary metabolic process; metabolic process; lipid metabolic process

## References
PMID 15489334, PMID 19413330, PMID 9144386